Organism: Geobacillus sp. (strain PA-9)

Sub-pathway: pyruvate and succinate semialdehyde from 4-hydroxyphenylacetate
Step 1 of 7: 4-hydroxyphenylacetate 3-monooxygenase oxygenase component, gene hpaH, UniProt Q4L1M7, EC 1.14.14.9
  4-hydroxyphenylacetate + FADH2 + O2 = 3,4-dihydroxyphenylacetate + FAD + H2O + H(+) [RHEA:30595]
  Function: Utilizes FADH(2) supplied by HpaI, to catalyze the hydroxylation of 4-hydroxyphenylacetic acid, leading to the production of 3,4-dihydroxyphenylacetic acid (DHPA).

Pathway: 4-hydroxyphenylacetate degradation (aromatic compound metabolism) in Geobacillus sp. (strain PA-9).
